Reaction: 2-Propanol + N,N-Dimethyl-4-nitrosoaniline <-> Acetone + 4-(Hydroxylamino)-N,N-dimethylaniline (SABIO-RK)

Rhodococcus erythropolis: NDMA-dependent alcohol dehydrogenase (EC 1.1.99.36), P81747. Source: Nicotinoprotein (NADH-containing) alcohol dehydrogenase from Rhodococcus erythropolis DSM 1069: an efficient catalyst for coenzyme-independent oxidation of a broad spectrum of alcohols and the interconversion of alcohols and aldehydes (PMID 10784035).
  N,N-Dimethyl-4-nitrosoaniline + 2-Propanol => 4-(Hydroxylamino)-N,N-dimethylaniline + Acetone; rate law Allosteric feedback inhibition; pH 7, 20 °C; Km(2-Propanol) 0.006 M, Vmax 2.667e-06 mol s^-1 g^-1, concentration(2-Propanol) 1e-06 to 0.2 M, Vmax/Km(2-Propanol) 0.45 s^-1 g^-1, concentration(N,N-Dimethyl-4-nitrosoaniline) 2.8e-05 M